Reaction: acetyl-CoA (MNXM1104266) + DTDP-4-amino-4,6-dideoxy-D-galactose (MNXM1107704) = dTDP-4-acetamido-4,6-dideoxy-alpha-D-galactose (MNXM1364469) + H(+) (MNXM1) + CoA (MNXM727276)
Mass and charge balanced.
Compounds:
- acetyl-CoA (MNXM1104266; chebi:57288), C23H34N7O17P3S, charge -4, SMILES CC(=O)SCCNC(=O)CCNC(=O)[C@H](O)C(C)(C)COP(=O)([O-])OP(=O)([O-])OC[C@H]1O[C@@H](N2C=NC3=C2N=CN=C3N)[C@H](O)[C@@H]1OP(=O)([O-])[O-]
- DTDP-4-amino-4,6-dideoxy-D-galactose (MNXM1107704; biggM:dtdp4addg), C16H26N3O14P2, charge -1, SMILES CC1=CN(C2CC(O)C(COP(=O)([O-])OP(=O)([O-])OC3OC(C)C([NH3+])C(O)C3O)O2)C(=O)NC1=O
- dTDP-4-acetamido-4,6-dideoxy-alpha-D-galactose (MNXM1364469; chebi:68493), C18H27N3O15P2, charge -2, SMILES CC(=O)N[C@@H]1[C@H](O)[C@@H](O)[C@@H](OP(=O)([O-])OP(=O)([O-])OC[C@H]2O[C@@H](N3C=C(C)C(=O)NC3=O)C[C@@H]2O)O[C@@H]1C
- H(+) (MNXM1; mnx:PROTON), H, charge 1, SMILES [H+]
- CoA (MNXM727276; chebi:57287), C21H32N7O16P3S, charge -4, SMILES CC(C)(COP(=O)([O-])OP(=O)([O-])OC[C@H]1O[C@@H](N2C=NC3=C2N=CN=C3N)[C@H](O)[C@@H]1OP(=O)([O-])[O-])[C@@H](O)C(=O)NCCC(=O)NCCS

The same reaction in each source database:
- BiGG: Coenzyme A + DTDP-4-acetamido-4,6-dideoxy-D-galactose + H+ = Acetyl-CoA + DTDP-4-amino-4,6-dideoxy-D-galactose
- VMH: Acetyl-CoA + dTDP-4-amino-4,6-dideoxy-D-galactose => h + Coenzyme A + dTDP-4-acetamido-4,6-dideoxy-D-galactose

Names: DTDP-4-amino-4,6-dideoxy-D-glucose acetyltransferase; dTDP-4-amino-4,6-dideoxy-D-galactose acyltransferase
EC numbers: 2.3.1.210 (dTDP-4-amino-4,6-dideoxy-D-galactose acyltransferase)
Source identifiers: BiGG TDPADGAT, VMH TDPADGAT
MetaNetX MNXR146510
